ANXA4: innate immunity interactions
Curated in InnateDB. Organism: Homo sapiens.

ANXA4 interacts with NFKB1 (physical association). coimmunoprecipitation, epithelial cell, renal cell carcinoma cell line, PMID 20237821; pull down, epithelial cell, embryonic kidney cell line, PMID 20237821; anti tag coimmunoprecipitation, epithelial cell, kidney cell line, PMID 20237821; affinity chromatography technology, PMID 20237821
ANXA4 interacts with PADI4 (physical association). two hybrid, PMID 25416956
EZH2 interacts with ANXA4 (physical association). anti bait coimmunoprecipitation, epithelial cell, prostate gland, PMID 24457600; affinity chromatography technology, PMID 24457600